Relations of Homo sapiens SLAIN2 in PhosphoSitePlus, through Pathway Commons

SLAIN2 has its phosphorylation controlled by CDK2 [PMID 16964243, 18669648, 18847512, 19413330, 19664995, 19690332 and 17 more].